ADP-L-glycero-beta-D-manno-heptose biosynthesis in Salmonella heidelberg (strain SL476)

Class: Nucleotide-sugar biosynthesis

Sub-pathway: ADP-L-glycero-beta-D-manno-heptose from D-glycero-beta-D-manno-heptose 7-phosphate
Step 1 of 4: Bifunctional protein HldE, gene hldE (SeHA_C3454), UniProt B4TI51, EC 2.7.1.167, 2.7.7.70
  D-glycero-beta-D-manno-heptose 7-phosphate + ATP = D-glycero-beta-D-manno-heptose 1,7-bisphosphate + ADP + H(+) [RHEA:27473]
  D-glycero-beta-D-manno-heptose 1-phosphate + ATP + H(+) = ADP-D-glycero-beta-D-manno-heptose + diphosphate [RHEA:27465]
  Function: Catalyzes the phosphorylation of D-glycero-D-manno-heptose 7-phosphate at the C-1 position to selectively form D-glycero-beta-D-manno-heptose-1,7-bisphosphate.
  Function: Catalyzes the ADP transfer from ATP to D-glycero-beta-D-manno-heptose 1-phosphate, yielding ADP-D-glycero-beta-D-manno-heptose.
  Evidence for the pathway: by sequence model
Step 3 of 4: Bifunctional protein HldE, gene hldE (SeHA_C3454), UniProt B4TI51, EC 2.7.1.167, 2.7.7.70
  D-glycero-beta-D-manno-heptose 7-phosphate + ATP = D-glycero-beta-D-manno-heptose 1,7-bisphosphate + ADP + H(+) [RHEA:27473]
  D-glycero-beta-D-manno-heptose 1-phosphate + ATP + H(+) = ADP-D-glycero-beta-D-manno-heptose + diphosphate [RHEA:27465]
  Evidence for the pathway: by sequence model
Step 4 of 4: ADP-L-glycero-D-manno-heptose-6-epimerase, gene hldD (SeHA_C4035), UniProt B4T9A3, EC 5.1.3.20
  ADP-D-glycero-beta-D-manno-heptose = ADP-L-glycero-beta-D-manno-heptose [RHEA:17577]
  Cofactors: NADP(+)
  Evidence for the pathway: by sequence model
